PMID:26258302-Dchs1-heart valve
GO-CAM causal activity model. Organism: Mus musculus.

Activities:
1. activity of Dchs1 [PMID 26258302]
   part of: cell-cell adhesion (part of cell migration (part of pattern specification process (part of anatomical structure morphogenesis; occurs in mitral valve leaflet))) [PMID 26258302]; protein localization to plasma membrane (occurs in mitral valve leaflet; input Cdh2) [PMID 26258302]

Gene products: Cdh2, Dchs1